Caption: Metabolic pathways of ADD and 9-OHAD synthesis. (a) Metabolic pathway to produce ADD; (b) metabolic pathway to produce 9-OHAD; (c) description of the strains that were established in this study. ADD and 9-OHAD are denoted in red. The key steps catalyzed by Kshs, KstDs, and Hsd4A were labeled by red, purple, and blue arrows, respectively. The symbol X represents the block of the metabolic pathway, and the thick red arrows, purple arrows, and the blue arrow represent the overexpression of Ksh, KstDs, and Hsd4A in the metabolic pathway. The successive thick arrows represent certain unspecified enzymes.
Paper: Engineered 3-Ketosteroid 9α-Hydroxylases in Mycobacterium neoaurum: an Efficient Platform for Production of Steroid Drugs. Hao-Hao Liu, et al. Appl Environ Microbiol. 2018 Jul 15;84(14):e02777-17. PMC6029100, F7
Pathway figure: Metabolic pathways of ADD and 9-OHAD synthesis
